Organism: Salmonella arizonae (strain ATCC BAA-731 / CDC346-86 / RSK2980)

Member: Galactokinase, gene galK (SARI_02168), UniProt A9MJI2, EC 2.7.1.6
  alpha-D-galactose + ATP = alpha-D-galactose 1-phosphate + ADP + H(+) [RHEA:13553]
  Location: Cytoplasm
  Evidence for the pathway: by sequence model

Pathway: galactose metabolism (carbohydrate metabolism) in Salmonella arizonae (strain ATCC BAA-731 / CDC346-86 / RSK2980).
